Organism: Homo sapiens
Source: UniProt family, subfamily

Members (3):
SLC17A6, SLC17A7, SLC17A8

Category: VGLUT